Curated chemical-gene interactions, Comparative Toxicogenomics Database
Organism: Cricetulus griseus

Interactions in context:
- FANCG gene mutant form results in increased susceptibility to the compound (PMID 11751423)

Effects on cell and tissue processes:
- the compound results in increased cell death, in Lung, Fibroblasts, Cell Line (PMID 3948307)

Compound: Chlorambucil (MeSH D002699)
